MNXR156759: Exchange reaction for des-isopropyl-dihydro-fluvastatin-tetranor in hepatic vein

Reaction: Des-isopropyl-dihydro-fluvastatin-tetranor (MNXM744702) [side 1] = Des-isopropyl-dihydro-fluvastatin-tetranor (MNXM744702) [side 2]
Mass and charge balanced. Transport between compartments.
Compounds:
- Des-isopropyl-dihydro-fluvastatin-tetranor (MNXM744702; biggM:fvstet), C17H13FNNaO2, charge 0, SMILES O=C(CCC1=C(C2=CC=C(F)C=C2)C2=CC=CC=C2N1)O[Na]

The same reaction in each source database:
- BiGG EX_fvstet_e (Exchange reaction for des-isopropyl-dihydro-fluvastatin-tetranor in hepatic vein): Des-isopropyl-dihydro-fluvastatin-tetranor [model boundary] = Des-isopropyl-dihydro-fluvastatin-tetranor [extracellular]
- BiGG FVSTETitr: Des-isopropyl-dihydro-fluvastatin-tetranor [endoplasmic reticulum] = Des-isopropyl-dihydro-fluvastatin-tetranor [cytosol]
- BiGG FVSTETtev (Exit of des-isopropyl-dihydro-fluvastatin-tetranor into hepatic vein for excretion in urine): Des-isopropyl-dihydro-fluvastatin-tetranor [extracellular] = Des-isopropyl-dihydro-fluvastatin-tetranor [cytosol]
